# Tyrosine-protein phosphatase non-receptor type 20 (gene PTPN20A, UniProt Q4JDL3, HMDBP11902, locus 10q11.22); also called hPTPN20

Organism: Homo sapiens
EC: 3.1.3.48
Specific function: Tyrosine-protein phosphatase targeted to sites of actin polymerization in response of varied extracellular stimuli. Has tyrosine phosphatase activity towards various tyrosyl phosphorylated substrates.

## Reactions
Protein tyrosine phosphate + Water = protein tyrosine + Phosphate (experimental data)

## Associated metabolites
Water; Phosphate

## Gene Ontology
Biological process: peptidyl-tyrosine dephosphorylation
Cellular component: cytoplasm; microtubule organizing center; nucleus; microtubule
Molecular function: protein tyrosine phosphatase activity